Candidate Homo sapiens genes, from OCR of the figure and alias matching: CYP7A1, FGF19, ABCG8, ABCG5

Caption: A number of studies suggest that an increase in microbial BSH activity results in a reduction in stimulation of intestinal FXR. (A) Conjugated bile acids (C-BA) are rapidly absorbed in the terminal ileum but BSH activity reduces the amounts of C-BA locally leading to decreased entry of bile acids (BA) into the cell and reduced engagement of Farnesoid X receptor (FXR). Reduced FXR potentiates the capacity for LXR to become activated and studies show that liver orphan receptor (LXR) activation stimulates the Transintestinal Cholesterol Excretion (TICE) pathway in the gut leading to net cholesterol excretion. (B) Reduced engagement of FXR in the ileum reduces fibroblast growth factor 15 (in mice) or 19 (in humans) (FGF15/19) preventing feedback inhibition of Cyp7A1 and increasing de novo synthesis of bile acids from cholesterol thereby reducing systemic cholesterol levels. (C) Increased excretion of bile acids reduces hepatic signaling to FXR which results in increased potential for activation of LXR and elevated expression of Abcg5/8 allowing for excretion of cholesterol into the bile.
Paper: The Cholesterol-Lowering Effect of Oats and Oat Beta Glucan: Modes of Action and Potential Role of Bile Acids and the Microbiome. Susan A. Joyce, et al. Front Nutr. 2019;6:171. PMC6892284, F1
Pathway figure: Number of studies suggest that an increase in microbial BSH activity results in a reduction in stimulation of intestinal FXR
